SHP2–ERK1/2 inhibition and STAT3 activation by Sunitinib
Sunitinib promotes myogenic regeneration and mitigates disease progression in the mdx mouse model of Duchenne muscular dystrophy. Tatiana M Fontelonga, et al. Hum Mol Genet. 2019 Jul 1;28(13):2120-2132. PMC6586148, F6

Proposed mechanism of SHP2–ERK1/2 inhibition and STAT3 activation by Sunitinib. In response to muscle injury, gp130 mediated by Jak2 can activate both ERK1/2 and STAT3. (A) Upon gp130 receptor dimerization in response to growth factor binding, constitutively bound Jak2 is activated and trans-phosphorylates gp130 at several tyrosine residues (Y). P-Y759 recruits SHP-2 that is phosphorylated by Jak2 and signals via Grb2-Sos-Ras–Raf and MEK to activate ERK1/2. Once activated, ERK1/2 has been shown to directly phosphorylate STAT3 at a serine residue, thus preventing phosphorylation at tyrosine residues and nuclear translocation (). ERK1/2 becomes the predominant signaling pathway promoting the proliferation of myogenic cells. (B) Sunitinib inhibits the activation of ERK1/2, potentially by (1) preventing the association of SHP-2 with gp130 and (2) preventing the phosphorylation of SHP-2 by Jak2. Non-phosphorylated ERK1/2 no longer phosphorylates STAT3 at its serine residue, thus allowing tyrosine phosphorylation and activation of STAT3 by Jak2. Dimerized STAT3 translocates into the nucleus where it promotes the transcription of the transcription factor MyoD1 that can subsequentially promote the transcription of myogenin (Myog). Both MyoD1 and MYOG can then promote the transcription of integrin α7 (Itga7). Integrin α7 promotes differentiation and fusion of myofibers, enhancing muscle regeneration.

Text mining of the figure suggests these Homo sapiens genes: JAK2, MYOG, ITGA7
